Xylene degradation (SABIO-RK pathway)
Class: Xenobiotics Biodegradation and Metabolism

1. H2O + 2-Hydroxyhexa-2,4-dienoate <-> 4-Hydroxy-2-oxohexanoate
   2-oxopent-4-enoate hydratase (EC 4.2.1.80): Burkholderia xenovorans LB400 mhpD (Q13VU0)
   cofactors: Mg2+
2. Acetate + 2-Hydroxy-2,4-pentadienoate <-> H2O + 2-Hydroxy-6-keto-2,4-heptadienoate
3. NAD+ + 1,6-Dihydroxy-5-methylcyclohexa-2,4-dienecarboxylate <-> NADH + H+ + CO2 + 2,3-Dihydroxytoluene
4. NAD+ + 2-Methylbenzyl alcohol <-> NADH + H+ + 2-Methylbenzaldehyde
5. NAD+ + Coenzyme A + Acetaldehyde <-> NADH + H+ + Acetyl-CoA
   acetaldehyde dehydrogenase (acetylating) (EC 1.2.1.10): Burkholderia xenovorans bphI (P51015), TTHB246 (Q53WI0), bphJ (Q79AF6); Burkholderia xenovorans LB400 bphI (P51015), bphJ (Q79AF6); Clostridium beijerinckii; Thermus thermophilus bphI (P51015), TTHB247 (Q53WH9), TTHB246 (Q53WI0)
   butanal dehydrogenase (EC 1.2.1.57): Clostridium acetobutylicum
6. Pyruvate + Acetaldehyde <-> 4-Hydroxy-2-oxopentanoate
   4-hydroxy-2-oxovalerate aldolase (EC 4.1.3.39): Burkholderia xenovorans bphI (P51015), TTHB247 (Q53WH9); Burkholderia xenovorans LB400 bphI (P51015), bphJ (Q79AF6); Thermus thermophilus TTHB247 (Q53WH9), TTHB246 (Q53WI0), bphJ (Q79AF6)
   4-hydroxy-2-oxoheptanedioate aldolase (EC 4.1.2.52): Escherichia coli hpcH (Q47098)
   Aldehyde-lyases (EC 4.1.2): Escherichia coli hpcH (Q47098)
   4-hydroxy-4-methyl-2-oxoglutarate aldolase (EC 4.1.3.17): Pseudomonas putida Pput_1361 (A5W059)
   inhibitors (-): 2-Oxobutyrate; 2-Oxopentanoate; 4-Methyl-2-oxopentanoate; Glyoxylate; Oxalate; Pyruvate
   cofactors: Ca2+; Co2+; Coenzyme A; Mg2+; Mn2+; NAD+; NADH; NADP+; Ni2+
7. Pyruvate + Propanal <-> 4-Hydroxy-2-oxohexanoate
   4-hydroxy-2-oxovalerate aldolase (EC 4.1.3.39): Burkholderia xenovorans LB400 bphI (P51015), bphJ (Q79AF6)
   4-hydroxy-2-oxoheptanedioate aldolase (EC 4.1.2.52): Escherichia coli hpcH (Q47098)
   Aldehyde-lyases (EC 4.1.2): Escherichia coli hpcH (Q47098)
   4-hydroxy-2-oxohexanoate aldolase (EC 4.1.3.43): Burkholderia xenovorans bphI (P51015), TTHB247 (Q53WH9); Thermus thermophilus TTHB246 (Q53WI0), bphJ (Q79AF6)
   cofactors: Co2+; Mn2+
8. NAD+ + p-Cumic alcohol <-> NADH + H+ + p-Cumic aldehyde
9. NAD+ + cis-2,3-Dihydroxy-2,3-dihydro-p-cumate <-> NADH + H+ + 2,3-Dihydroxy-p-cumate
10. NAD+ + alpha-Hydroxy-p-xylene <-> NADH + H+ + p-Tolualdehyde
   aldehyde reductase (EC 1.1.1.21): Candida tenuis
11. NAD+ + cis-1,2-Dihydroxy-4-methylcyclohexa-3,5-diene-1-carboxylate <-> NADH + H+ + CO2 + 4-Methylcatechol
12. NADP+ + cis-1,2-Dihydroxy-4-methylcyclohexa-3,5-diene-1-carboxylate <-> H+ + NADPH + CO2 + 4-Methylcatechol
13. NAD+ + Coenzyme A + Propanal <-> NADH + H+ + Propanoyl-CoA
   acetaldehyde dehydrogenase (acetylating) (EC 1.2.1.10): Burkholderia xenovorans LB400 bphI (P51015), bphJ (Q79AF6)
   propanal dehydrogenase (CoA-propanoylating) (EC 1.2.1.87): Burkholderia xenovorans bphI (P51015), bphJ (Q79AF6); Thermus thermophilus bphI (P51015), TTHB247 (Q53WH9), TTHB246 (Q53WI0)
   butanal dehydrogenase (EC 1.2.1.57): Clostridium acetobutylicum
14. NAD+ + 1,2-Dihydroxy-6-methylcyclohexa-3,5-dienecarboxylate <-> NADH + H+ + CO2 + 2,3-Dihydroxytoluene
15. NAD+ + 3-Methylbenzyl alcohol <-> NADH + H+ + 3-Methylbenzaldehyde
   aldehyde reductase (EC 1.1.1.21): Candida tenuis
16. O2 + 2,3-Dihydroxytoluene <-> 2-Hydroxy-6-keto-2,4-heptadienoate
   catechol 2,3-dioxygenase (EC 1.13.11.2): Pseudomonas stutzeri cdo (Q8KLV4); Rhodococcus sp.
   biphenyl-2,3-diol 1,2-dioxygenase (EC 1.13.11.39): Burkholderia xenovorans LB400 bphC (P47228)
   3-carboxyethylcatechol 2,3-dioxygenase (EC 1.13.11.16): Cupriavidus necator
17. H2O + NADP+ + 2-Methylbenzaldehyde <-> H+ + NADPH + o-Toluate
18. NAD+ + H2O + p-Cumic aldehyde <-> NADH + H+ + p-Cumate
19. O2 + 2,3-Dihydroxy-p-cumate <-> 2-Hydroxy-3-carboxy-6-oxo-7-methylocta-2,4-dienoate
20. H2O + NADP+ + p-Tolualdehyde <-> H+ + NADPH + Toluate
21. O2 + 4-Methylcatechol <-> 2-Hydroxy-5-methyl-cis,cis-muconic semialdehyde
22. H2O + NADP+ + 3-Methylbenzaldehyde <-> H+ + NADPH + m-Methylbenzoate
23. 2-Hydroxy-3-carboxy-6-oxo-7-methylocta-2,4-dienoate <-> CO2 + 2-Hydroxy-6-oxo-7-methylocta-2,4-dienoate
24. NAD+ + H2O + 2-Hydroxy-5-methyl-cis,cis-muconic semialdehyde <-> NADH + H+ + 2-Hydroxy-5-methyl-cis,cis-muconate
25. H2O + 2-Hydroxy-5-methyl-cis,cis-muconic semialdehyde <-> Formate + 2-Hydroxy-cis-hex-2,4-dienoate
26. H2O + 2-Hydroxy-6-oxo-7-methylocta-2,4-dienoate <-> 2-Hydroxy-2,4-pentadienoate + Isobutanoate
27. 2-Hydroxy-5-methyl-cis,cis-muconate <-> 2-Oxo-5-methyl-cis-muconate
28. H2O + 2-Hydroxy-cis-hex-2,4-dienoate <-> 4-Hydroxy-2-oxohexanoate
29. H2O + 2-Hydroxy-2,4-pentadienoate <-> 4-Hydroxy-2-oxopentanoate
   2-oxopent-4-enoate hydratase (EC 4.2.1.80): Burkholderia xenovorans LB400 mhpD (Q13VU0); Escherichia coli mhpD (P77608)
   inhibitors (-): Oxalate; Pyruvate
   cofactors: Mg2+; Mn2+
30. 2-Oxo-5-methyl-cis-muconate <-> CO2 + 2-Hydroxy-cis-hex-2,4-dienoate